# Polypeptide
KEGG compound C00403

## Properties
* Formula: C4H6N2O3R2(C2H2NOR)n

## Reactions
* UDP-N-acetyl-D-galactosamine + Polypeptide <=> UDP + N-Acetyl-alpha-D-galactosaminyl-polypeptide (R02183, EC 2.4.1.41)

## Comment
* Generic compound in reaction hierarchy

## Cross-references
* PubChem: 3693
* ChEBI: 15841
